Curated chemical-gene interactions, Comparative Toxicogenomics Database (part 3 of 3)
Organism: Mus musculus

- the compound results in decreased cell population proliferation, in Microglia, Cell Line, Transformed (PMID 24072958)
- [the compound results in increased abundance of Fluorides] promotes the reaction [[[sodium arsenite results in increased abundance of Arsenic] which results in decreased DNA replication] which results in decreased cell population proliferation], in Leydig Cells, Cell Line (PMID 35714946)
- [the compound results in increased abundance of Fluorides] promotes the reaction [[[sodium arsenite results in increased abundance of Arsenic] which results in decreased DNA replication] which results in decreased cell population proliferation], in Sertoli Cells, Cell Line (PMID 35714946)
- [[the compound results in increased abundance of Fluorides] which results in decreased DNA replication] which results in decreased cell population proliferation, in Leydig Cells, Cell Line (PMID 35714946)
- [[the compound results in increased abundance of Fluorides] which results in decreased DNA replication] which results in decreased cell population proliferation, in Sertoli Cells, Cell Line (PMID 35714946)
- Grape Seed Proanthocyanidins inhibits the reaction [the compound results in decreased cell redox homeostasis], in Liver (PMID 29743442)
- Grape Seed Proanthocyanidins inhibits the reaction [[the compound results in decreased cell redox homeostasis] which results in decreased abundance of Antioxidants], in Liver (PMID 29743442)
- the compound results in decreased cell redox homeostasis, in Epididymis (PMID 28918527)
- the compound results in decreased cell redox homeostasis, in Liver (PMID 29743442)
- [the compound results in decreased cell redox homeostasis] which results in decreased abundance of Antioxidants, in Epididymis (PMID 28918527)
- [the compound results in decreased cell redox homeostasis] which results in decreased abundance of Antioxidants, in Liver (PMID 29743442)
- Lycopene inhibits the reaction [the compound results in increased cellular lipid catabolic process], in Ameloblasts, Cell Line, Tumor (PMID 27871895)
- the compound results in increased cellular lipid catabolic process, in Ameloblasts, Cell Line, Tumor (PMID 27871895)
- BMP2 protein affects the reaction [the compound affects cellular metabolic process], in Osteoblasts, Cell Line (PMID 35218729)
- CTNNB1 protein affects the reaction [BMP2 protein affects the reaction [the compound affects cellular metabolic process]], in Osteoblasts, Cell Line (PMID 35218729)
- [sodium arsenite results in increased abundance of Arsenic] promotes the reaction [[the compound results in increased abundance of Fluorides] which results in decreased cellular metabolic process], in Leydig Cells, Cell Line (PMID 35714946)
- [sodium arsenite results in increased abundance of Arsenic] promotes the reaction [[the compound results in increased abundance of Fluorides] which results in decreased cellular metabolic process], in Sertoli Cells, Cell Line (PMID 35714946)
- the compound affects cellular metabolic process, in Osteoblasts, Cell Line (PMID 35218729)
- the compound results in decreased cellular metabolic process, in Chondrocytes, Cell Line, Tumor (PMID 34536393)
- the compound results in decreased cellular metabolic process, in Kidney Tubules, Collecting, Cell Line, Transformed (PMID 34151709)
- [the compound results in increased abundance of Fluorides] promotes the reaction [[sodium arsenite results in increased abundance of Arsenic] which results in decreased cellular metabolic process], in Leydig Cells, Cell Line (PMID 35714946)
- [the compound results in increased abundance of Fluorides] promotes the reaction [[sodium arsenite results in increased abundance of Arsenic] which results in decreased cellular metabolic process], in Sertoli Cells, Cell Line (PMID 35714946)
- [the compound results in increased abundance of Fluorides] which results in decreased cellular metabolic process, in Leydig Cells, Cell Line (PMID 35714946)
- [the compound results in increased abundance of Fluorides] which results in decreased cellular metabolic process, in Sertoli Cells, Cell Line (PMID 35714946)
- the compound results in increased cellular response to DNA damage stimulus, in Dental Cementum, Cell Line, Transformed (PMID 30130527)
- the compound affects chemotaxis, in Spermatozoa (PMID 23881332)
- [the compound results in increased abundance of Fluorides] which results in decreased cognition (PMID 34780879)
- the compound results in increased detection of oxidative stress, in Liver (PMID 37739047)
- [the compound results in increased abundance of Fluorides] which results in decreased DNA replication, in Leydig Cells, Cell Line (PMID 35714946)
- [the compound results in increased abundance of Fluorides] which results in decreased DNA replication, in Sertoli Cells, Cell Line (PMID 35714946)
- Choline inhibits the reaction [the compound results in decreased forebrain development], in Neocortex (PMID 36286330)
- [the compound results in increased negative regulation of mitotic cell cycle] which results in decreased G0 to G1 transition, in Bone and Bones, Osteoblasts, Cell Line (PMID 30738887)
- SRT1720 inhibits the reaction [[the compound results in increased negative regulation of mitotic cell cycle] which results in decreased G0 to G1 transition], in Bone and Bones, Osteoblasts, Cell Line (PMID 30738887)
- the compound affects glutathione metabolic process, in Epididymis (PMID 28918527)
- the compound affects glutathione metabolic process (PMID 38823497)
- [the compound affects glutathione metabolic process] which results in decreased abundance of Glutathione, in Epididymis (PMID 28918527)
- [the compound affects glutathione metabolic process] which results in decreased abundance of Glutathione (PMID 38823497)
- [the compound results in decreased glutathione transferase activity] which affects glutathione metabolic process, in Epididymis (PMID 28918527)
- Lycopene inhibits the reaction [the compound results in decreased glutathione peroxidase activity], in Ameloblasts, Cell Line, Tumor (PMID 27871895)
- [sodium arsenite results in increased abundance of Arsenic] promotes the reaction [[the compound results in increased abundance of Fluorides] which results in decreased glutathione peroxidase activity], in Leydig Cells, Cell Line (PMID 35714946)
- [sodium arsenite results in increased abundance of Arsenic] promotes the reaction [[the compound results in increased abundance of Fluorides] which results in decreased glutathione peroxidase activity], in Sertoli Cells, Cell Line (PMID 35714946)
- the compound results in decreased glutathione peroxidase activity, in Ameloblasts, Cell Line, Tumor (PMID 27871895)
- [the compound results in increased abundance of Fluorides] promotes the reaction [[sodium arsenite results in increased abundance of Arsenic] which results in decreased glutathione peroxidase activity], in Leydig Cells, Cell Line (PMID 35714946)
- [the compound results in increased abundance of Fluorides] promotes the reaction [[sodium arsenite results in increased abundance of Arsenic] which results in decreased glutathione peroxidase activity], in Sertoli Cells, Cell Line (PMID 35714946)
- [the compound results in increased abundance of Fluorides] which results in decreased glutathione peroxidase activity, in Brain (PMID 34780879)
- [the compound results in increased abundance of Fluorides] which results in decreased glutathione peroxidase activity, in Leydig Cells, Cell Line (PMID 35714946)
- [the compound results in increased abundance of Fluorides] which results in decreased glutathione peroxidase activity, in Sertoli Cells, Cell Line (PMID 35714946)
- the compound results in decreased glutathione transferase activity, in Epididymis (PMID 28918527)
- Choline inhibits the reaction [the compound results in decreased hippocampus development], in Hippocampus (PMID 36286330)
- Grape Seed Proanthocyanidins inhibits the reaction [the compound results in decreased iron ion homeostasis], in Liver (PMID 29743442)
- Grape Seed Proanthocyanidins inhibits the reaction [[the compound results in decreased iron ion homeostasis] which results in increased abundance of Iron], in Liver (PMID 29743442)
- the compound results in decreased iron ion homeostasis, in Liver (PMID 29743442)
- [the compound results in decreased iron ion homeostasis] which results in increased abundance of Iron, in Liver (PMID 29743442)
- [sodium arsenite results in increased abundance of Arsenic] promotes the reaction [[[the compound results in increased abundance of Fluorides] which results in decreased plasma membrane organization] which results in increased lactate dehydrogenase activity], in Leydig Cells, Cell Line, Extracellular Fluid (PMID 35714946)
- [the compound results in increased abundance of Fluorides] promotes the reaction [[[sodium arsenite results in increased abundance of Arsenic] which results in decreased plasma membrane organization] which results in increased lactate dehydrogenase activity], in Leydig Cells, Cell Line, Extracellular Fluid (PMID 35714946)
- [the compound results in increased abundance of Fluorides] promotes the reaction [[[sodium arsenite results in increased abundance of Arsenic] which results in decreased plasma membrane organization] which results in increased lactate dehydrogenase activity], in Sertoli Cells, Cell Line (PMID 35714946)
- [[the compound results in increased abundance of Fluorides] which results in decreased plasma membrane organization] which results in increased lactate dehydrogenase activity, in Leydig Cells, Cell Line, Extracellular Fluid (PMID 35714946)
- [sodium arsenite results in increased abundance of Arsenic] promotes the reaction [[[the compound results in increased abundance of Fluorides] which affects lipid catabolic process] which results in increased abundance of Malondialdehyde], in Leydig Cells, Cell Line (PMID 35714946)
- [sodium arsenite results in increased abundance of Arsenic] promotes the reaction [[[the compound results in increased abundance of Fluorides] which affects lipid catabolic process] which results in increased abundance of Malondialdehyde], in Sertoli Cells, Cell Line (PMID 35714946)
- [the compound results in increased abundance of Fluorides] which affects lipid catabolic process, in Leydig Cells, Cell Line (PMID 35714946)
- [the compound results in increased abundance of Fluorides] which affects lipid catabolic process, in Sertoli Cells, Cell Line (PMID 35714946)
- [[the compound results in increased abundance of Fluorides] which affects lipid catabolic process] which results in increased abundance of Malondialdehyde, in Leydig Cells, Cell Line (PMID 35714946)
- [[the compound results in increased abundance of Fluorides] which affects lipid catabolic process] which results in increased abundance of Malondialdehyde, in Sertoli Cells, Cell Line (PMID 35714946)
- Grape Seed Proanthocyanidins inhibits the reaction [the compound results in increased lipid oxidation], in Liver (PMID 29743442)
- Grape Seed Proanthocyanidins inhibits the reaction [[the compound results in increased lipid oxidation] which results in increased abundance of Malondialdehyde], in Liver (PMID 29743442)
- the compound results in increased lipid oxidation, in Epididymis (PMID 28918527)
- the compound results in increased lipid oxidation, in Liver (PMID 29743442)
- the compound results in increased lipid oxidation (PMID 38823497)
- [the compound results in increased lipid oxidation] which results in increased abundance of Malondialdehyde, in Epididymis (PMID 28918527)
- [the compound results in increased lipid oxidation] which results in increased abundance of Malondialdehyde, in Liver (PMID 29743442)
- [the compound results in increased lipid oxidation] which results in increased abundance of Malondialdehyde (PMID 38823497)
- [the compound results in increased abundance of Fluorides] which results in decreased memory (PMID 29187078)
- the compound results in decreased mitochondrion organization, in Liver, Mitochondria (PMID 37739047)
- Thioctic Acid inhibits the reaction [the compound results in decreased mitochondrion organization], in Liver, Mitochondria (PMID 37739047)
- [the compound results in increased negative regulation of mitotic cell cycle] which results in decreased mitotic G2 phase, in Bone and Bones, Osteoblasts, Cell Line (PMID 30738887)
- SRT1720 inhibits the reaction [[the compound results in increased negative regulation of mitotic cell cycle] which results in decreased mitotic G2 phase], in Bone and Bones, Osteoblasts, Cell Line (PMID 30738887)
- [the compound results in increased negative regulation of mitotic cell cycle] which results in increased mitotic S phase, in Bone and Bones, Osteoblasts, Cell Line (PMID 30738887)
- [the compound results in decreased transepithelial transport] which results in decreased monoatomic ion transport, in Kidney Tubules, Epithelial Cells, Cell Line (PMID 27548804)
- the compound results in decreased morphogenesis of an epithelial sheet, in Kidney Tubules, Epithelial Cells, Cell Line (PMID 27548804)
- 4-(5-benzo(1,3)dioxol-5-yl-4-pyridin-2-yl-1H-imidazol-2-yl)benzamide affects the reaction [the compound affects multinuclear osteoclast differentiation], in RAW 264.7 Cells (PMID 29127033)
- the compound affects multinuclear osteoclast differentiation, in RAW 264.7 Cells (PMID 29127033)
- the compound results in increased multinuclear osteoclast differentiation, in RAW 264.7 Cells (PMID 29447955)
- [the compound results in increased susceptibility to PTH protein] which results in increased multinuclear osteoclast differentiation, in RAW 264.7 Cells (PMID 29447955)
- [the compound results in increased abundance of Fluorides] which results in decreased NADH dehydrogenase (ubiquinone) activity, in Brain, Mitochondria (PMID 34780879)
- Grape Seed Proanthocyanidins inhibits the reaction [the compound results in increased negative regulation of glutathione peroxidase activity], in Liver (PMID 29743442)
- the compound results in increased negative regulation of glutathione peroxidase activity, in Liver (PMID 29743442)
- the compound results in increased negative regulation of mitochondrial membrane potential, in Liver, Hepatocytes, Cell Line (PMID 37694959)
- the compound results in increased negative regulation of mitotic cell cycle, in Bone and Bones, Osteoblasts, Cell Line (PMID 30738887)
- the compound results in increased negative regulation of multicellular organism growth, in Body Regions (PMID 36286330)
- Choline inhibits the reaction [the compound results in increased negative regulation of organ growth], in Brain (PMID 36286330)
- the compound results in increased negative regulation of organ growth, in Brain (PMID 36286330)
- Grape Seed Proanthocyanidins inhibits the reaction [the compound results in increased negative regulation of superoxide dismutase activity], in Liver (PMID 29743442)
- the compound results in increased negative regulation of superoxide dismutase activity, in Liver (PMID 29743442)
- [the compound results in increased abundance of Fluorides] which results in increased neuron death, in CA1 Region, Hippocampal (PMID 34780879)
- [the compound results in increased abundance of Fluorides] which results in increased neuron death, in CA3 Region, Hippocampal (PMID 34780879)
- [the compound results in increased abundance of Fluorides] which results in increased neuron death, in Dentate Gyrus (PMID 34780879)
- [[the compound results in increased abundance of Fluorides] which results in increased neuron death] which results in decreased synapse, in CA1 Region, Hippocampal (PMID 34780879)
- pyrazolanthrone inhibits the reaction [the compound results in increased nitric oxide biosynthetic process], in Microglia, Cell Line, Transformed (PMID 24072958)
- S-methylisothiopseudouronium inhibits the reaction [the compound results in increased nitric oxide biosynthetic process], in Microglia, Cell Line, Transformed (PMID 24072958)
- the compound results in increased nitric oxide biosynthetic process, in Microglia, Cell Line, Transformed (PMID 24072958)
- BMP2 protein affects the reaction [the compound results in increased osteoblast differentiation], in Osteoblasts, Cell Line (PMID 35218729)
- CTNNB1 protein affects the reaction [BMP2 protein affects the reaction [the compound results in increased osteoblast differentiation]], in Osteoblasts, Cell Line (PMID 35218729)
- the compound results in increased osteoblast differentiation, in Osteoblasts, Cell Line (PMID 35218729)
- [the compound results in increased abundance of Fluorides] which results in decreased plasma membrane organization, in Leydig Cells, Cell Line (PMID 35714946)
- [the compound results in increased acetylation of TRP53 protein] which results in increased positive regulation of apoptotic process, in Enamel Organ, Epithelial Cells, Cell Line (PMID 31927229)
- the compound results in increased positive regulation of apoptotic process, in Testis, Germ Cells (PMID 27862939)
- the compound results in increased positive regulation of apoptotic process, in Liver, Hepatocytes, Cell Line (PMID 37694959)
- the compound results in increased positive regulation of cell death, in Spermatozoa (PMID 27664006)
- the compound results in increased positive regulation of ferroptosis, in Skull, Osteoblasts, Cell Line (PMID 37245782)
- the compound results in decreased positive regulation of glutathione peroxidase activity, in Epididymis (PMID 28918527)
- liproxstatin-1 inhibits the reaction [the compound results in increased positive regulation of lipid catabolic process], in Skull, Osteoblasts, Cell Line (PMID 37245782)
- the compound results in increased positive regulation of lipid catabolic process, in Skull, Osteoblasts, Cell Line (PMID 37245782)
- the compound results in decreased positive regulation of multicellular organism growth (PMID 27664006)
- the compound results in decreased positive regulation of nephron tubule epithelial cell differentiation, in Kidney Tubules, Epithelial Cells, Cell Line (PMID 27548804)
- the compound promotes the reaction [TNFSF11 protein results in increased positive regulation of osteoclast differentiation], in RAW 264.7 Cells (PMID 32156525)
- Resveratrol inhibits the reaction [the compound results in increased positive regulation of reactive oxygen species biosynthetic process], in Ameloblasts, Cell Line (PMID 36063856)
- the compound results in increased positive regulation of reactive oxygen species biosynthetic process, in Ameloblasts, Cell Line (PMID 36063856)
- the compound results in increased positive regulation of reactive oxygen species biosynthetic process, in Tooth, Cell Line (PMID 36063856)
- the compound results in increased positive regulation of reactive oxygen species biosynthetic process, in Skull, Osteoblasts, Cell Line (PMID 37245782)
- the compound results in increased positive regulation of reactive oxygen species biosynthetic process, in Liver, Hepatocytes, Cell Line (PMID 37694959)
- 4,6-dimorpholino-N-(4-nitrophenyl)-1,3,5-triazin-2-amine inhibits the reaction [the compound results in increased protein lipidation], in Chondrocytes, Cell Line, Tumor (PMID 34536393)
- the compound results in increased protein lipidation, in Chondrocytes, Cell Line, Tumor (PMID 34536393)
- 6-chloro-2,3,4,9-tetrahydro-1H-carbazole-1-carboxamide promotes the reaction [the compound results in increased reactive oxygen species biosynthetic process], in Bone and Bones, Osteoblasts, Cell Line, Intracellular Space (PMID 30738887)
- acetovanillone inhibits the reaction [the compound results in increased reactive oxygen species biosynthetic process], in Microglia, Cell Line, Transformed (PMID 24072958)
- Lycopene inhibits the reaction [the compound results in increased reactive oxygen species biosynthetic process], in Ameloblasts, Cell Line, Tumor (PMID 27871895)
- the compound results in increased reactive oxygen species biosynthetic process, in Microglia, Cell Line, Transformed (PMID 24072958)
- the compound results in increased reactive oxygen species biosynthetic process, in Ameloblasts, Cell Line, Tumor (PMID 27871895)
- the compound results in increased reactive oxygen species biosynthetic process, in Dental Cementum, Cell Line, Transformed (PMID 30130527)
- the compound results in increased reactive oxygen species biosynthetic process, in Bone and Bones, Osteoblasts, Cell Line, Intracellular Space (PMID 30738887)
- SRT1720 inhibits the reaction [the compound results in increased reactive oxygen species biosynthetic process], in Bone and Bones, Osteoblasts, Cell Line, Intracellular Space (PMID 30738887)
- [the compound results in increased abundance of Fluorides] promotes the reaction [[[sodium arsenite results in increased abundance of Arsenic] which affects reactive oxygen species metabolic process] which results in increased abundance of Hydroxyl Radical], in Leydig Cells, Cell Line (PMID 35714946)
- [the compound results in increased abundance of Fluorides] which affects reactive oxygen species metabolic process, in Brain, Mitochondria (PMID 34780879)
- [the compound results in increased abundance of Fluorides] which affects reactive oxygen species metabolic process, in Sertoli Cells, Cell Line (PMID 35714946)
- [[the compound results in increased abundance of Fluorides] which affects reactive oxygen species metabolic process] which results in increased abundance of Hydroxyl Radical, in Sertoli Cells, Cell Line (PMID 35714946)
- [[the compound results in increased abundance of Fluorides] which affects reactive oxygen species metabolic process] which results in increased abundance of Reactive Oxygen Species, in Brain, Mitochondria (PMID 34780879)
- the compound affects regulation of autophagy, in Liver, Hepatocytes, Cell Line (PMID 37694959)
- the compound results in increased regulation of cell cycle, in Testis, Spermatogonia (PMID 27862939)
- the compound affects regulation of cell cycle phase transition, in Liver, Hepatocytes, Cell Line (PMID 37694959)
- [the compound results in increased abundance of Fluorides] which affects regulation of mitochondrial membrane potential, in Brain, Mitochondria (PMID 34780879)
- the compound results in decreased renal sodium ion transport, in Kidney Tubules, Epithelial Cells, Cell Line (PMID 27548804)
- the compound results in decreased spermatogenesis, in Seminiferous Tubules, Spermatozoa (PMID 38823497)
- acetovanillone inhibits the reaction [the compound results in increased superoxide anion generation], in Microglia, Cell Line, Transformed (PMID 24072958)
- pyrazolanthrone inhibits the reaction [the compound results in increased superoxide anion generation], in Microglia, Cell Line, Transformed (PMID 24072958)
- the compound results in increased superoxide anion generation, in Microglia, Cell Line, Transformed (PMID 24072958)
- Lycopene inhibits the reaction [the compound results in decreased superoxide dismutase activity], in Ameloblasts, Cell Line, Tumor (PMID 27871895)
- [[sodium arsenite results in increased abundance of Arsenic] co-treated with [the compound results in increased abundance of Fluorides]] results in decreased superoxide dismutase activity, in Sertoli Cells, Cell Line (PMID 35714946)
- the compound results in decreased superoxide dismutase activity, in Ameloblasts, Cell Line, Tumor (PMID 27871895)
- the compound results in decreased superoxide dismutase activity (PMID 38823497)
- [the compound results in increased abundance of Fluorides] which results in decreased superoxide dismutase activity, in Leydig Cells, Cell Line (PMID 35714946)
- the compound affects testosterone biosynthetic process, in Serum (PMID 38823497)
- [the compound affects testosterone biosynthetic process] which results in decreased abundance of Testosterone, in Serum (PMID 38823497)
- the compound results in decreased transepithelial transport, in Kidney Tubules, Epithelial Cells, Cell Line (PMID 27548804)

Compound: Sodium Fluoride (MeSH D012969)
